Pathway: ppGpp biosynthesis
Organism: Staphylococcus epidermidis (strain ATCC 12228 / FDA PCI 1200)

Class: Purine metabolism

Sub-pathway: ppGpp from GTP
Step 1 of 2: GTP pyrophosphokinase, gene relA (SE_1315), UniProt Q8CS97, EC 2.7.6.5
  GTP + ATP = guanosine 3'-diphosphate 5'-triphosphate + AMP [RHEA:22088]
  Function: In eubacteria ppGpp (guanosine 3'-diphosphate 5'-diphosphate) is a mediator of the stringent response that coordinates a variety of cellular activities in response to changes in nutritional abundance. This enzyme catalyzes the formation of pppGpp which is then hydrolyzed to form ppGpp (By similarity).
